SynGO synapse annotation of Rims1
Organism: Mus musculus
Type: Gene Ontology causal activity model
Rationale: RIM2 knockout cultures have a reduction in the size of the sucrose pool at inhibitory synapses, demonstrating a role for RIM2 in vesicle priming. Due to the strong homology between RIM1 and RIM2, both proteins are assumed to be redundant in this process. Action potential mediated pool measurements have confirmed a role in priming for RIM1 and RIM2 at the Calyx of Held (Han et.al. 2011).. Experimental description: Primary hippocampal neuronal cultures were prepared from newborn pups of RIM1αβf/f, RIM2αβγf/f, or RIM1αβf/f/RIM2αβγf/f mice according to standard protocols (4, 21).

Annotated activities:
1. activity of Rims1 [cell-based assay, knockout, patch-clamp recording: PMID 22753485]
   part of: synaptic vesicle priming (occurs in GABA-ergic synapse (part of hippocampal formation)) [PMID 22753485]

Gene products: Rims1